MNXR99784: reaction in the MetaNetX namespace

Reaction: UDP + Lncl4n4m2masn = UDP-alpha-D-galactose + Ncl4n4m2masn
Not balanced or not checked.
Compounds:
- UDP (MNXM1102128; chebi:58223), C9H11N2O12P2, charge -3, SMILES O=C1C=CN([C@@H]2O[C@H](COP(=O)([O-])OP(=O)([O-])[O-])[C@@H](O)[C@H]2O)C(=O)N1
- Lncl4n4m2masn (MNXM164895; biggM:lncl4n4m2masn)
- UDP-alpha-D-galactose (MNXM1104754; chebi:66914), C15H22N2O17P2, charge -2, SMILES O=C1C=CN([C@@H]2O[C@H](COP(=O)([O-])OP(=O)([O-])O[C@H]3O[C@H](CO)[C@H](O)[C@H](O)[C@H]3O)[C@@H](O)[C@H]2O)C(=O)N1
- Ncl4n4m2masn (MNXM165001; biggM:ncl4n4m2masn)

The same reaction in each source database:
- BiGG G14N13g: H+ + UDP C9H11N2O12P2 + Lncl4n4m2masn[g] = UDPgalactose + Ncl4n4m2masn[g]
